rhto: Glyoxylate and dicarboxylate metabolism
Organism: Rhodotorula toruloides
34 reactions and 31 genes.

reaction | equation | compartment | EC | gene rule | PMID
acetyl-CoA C-acetyltransferase | 2 acetyl-CoA => acetoacetyl-CoA + CoA | cytoplasm | 2.3.1.9 | RHTO_00476 or RHTO_02048 or RHTO_02848 or RHTO_07118 | -
catalase | 2 hydrogen peroxide => 2 H2O + oxygen | cytoplasm | 1.11.1.6 | RHTO_01370 | -
catalase | 2 hydrogen peroxide => 2 H2O + oxygen | peroxisome | 1.11.1.6 | RHTO_01370 or RHTO_02929 | -
citrate to cis-aconitate(3-), cytoplasmic | citrate <=> cis-aconitate + H2O | cytoplasm | 4.2.1.3 | RHTO_00539 or RHTO_08030 | -
cis-aconitate(3-) to isocitrate | cis-aconitate + H2O <=> isocitrate | cytoplasm | 4.2.1.3 | RHTO_00539 or RHTO_08030 | -
isocitrate lyase | isocitrate => glyoxylate + succinate | cytoplasm | 4.1.3.1, 4.1.3.30 | RHTO_03507 or RHTO_05768 | -
alanine glyoxylate aminotransferase | glyoxylate + L-alanine => L-glycine + pyruvate | cytoplasm | 2.6.1.44 | RHTO_05191 | -
glycine hydroxymethyltransferase | L-serine + THF <=> 5,10-methylenetetrahydrofolate + H2O + L-glycine | cytoplasm | 2.1.2.1 | RHTO_04131 | -
malate synthase | acetyl-CoA + glyoxylate + H2O => (S)-malate + CoA + H+ | cytoplasm | 2.3.3.9 | RHTO_01459 | -
malate dehydrogenase, cytoplasmic | (S)-malate + NAD <=> H+ + NADH + oxaloacetate | cytoplasm | 1.1.1.37 | RHTO_03745 or RHTO_04363 | -
formate dehydrogenase | formate + NAD => CO2 + NADH | cytoplasm | 1.2.1.2 | RHTO_06042 | -
glutamine synthetase | ammonium + ATP + L-glutamate => ADP + H+ + L-glutamine + phosphate | cytoplasm | 6.3.1.2 | RHTO_00673 | -
glycine hydroxymethyltransferase | L-serine + THF <=> 5,10-methylenetetrahydrofolate + H2O + L-glycine | mitochondrion | 2.1.2.1 | RHTO_04131 | -
glycine cleavage system | L-glycine + NAD + THF => 5,10-methylenetetrahydrofolate + ammonium + CO2 + NADH | mitochondrion | 1.4.4.2, 1.8.1.4, 2.1.2.10 | RHTO_02808 and RHTO_01709 and RHTO_07893 and RHTO_06925 | -
glycine-cleavage complex (lipoamide) | H+ + L-glycine + lipoamide => CO2 + S(8)-aminomethyldihydrolipoamide | mitochondrion | 1.4.4.2, 1.8.1.4, 2.1.2.10 | RHTO_02808 and RHTO_01709 and RHTO_07893 and RHTO_06925 | -
glycine-cleavage system (lipoamide) | S(8)-aminomethyldihydrolipoamide + THF => 5,10-methylenetetrahydrofolate + ammonium + dihydrolipoamide | mitochondrion | 1.4.4.2, 1.8.1.4, 2.1.2.10 | RHTO_02808 and RHTO_01709 and RHTO_07893 and RHTO_06925 | -
glycine-cleavage complex (lipoamide) | dihydrolipoamide + NAD => H+ + lipoamide + NADH | mitochondrion | 1.2.4.2, 1.4.4.2, 1.8.1.4, 2.1.2.10, 2.3.1.61 | (RHTO_02312 and RHTO_07893 and RHTO_04225) or (RHTO_02312 and RHTO_07893 and RHTO_07860) or (RHTO_02808 and RHTO_01709 and RHTO_07893 and RHTO_06925) or RHTO_07860 | -
oxoglutarate dehydrogenase (lipoamide) | 2-oxoglutarate + H+ + lipoamide => CO2 + S(8)-succinyldihydrolipoamide | mitochondrion | 1.2.4.2, 1.8.1.4, 2.3.1.61 | (RHTO_02312 and RHTO_07893 and RHTO_04225) or (RHTO_02312 and RHTO_07893 and RHTO_07860) or RHTO_07860 | -
oxoglutarate dehydrogenase (dihydrolipoamide S-succinyltransferase) | CoA + S(8)-succinyldihydrolipoamide => dihydrolipoamide + succinyl-CoA | mitochondrion | 1.2.4.2, 1.8.1.4, 2.3.1.61 | (RHTO_02312 and RHTO_07893 and RHTO_04225) or (RHTO_02312 and RHTO_07893 and RHTO_07860) or RHTO_07860 | -
glycine-cleavage complex (lipoylprotein) | H+ + L-glycine + lipoylprotein => CO2 + S(8)-aminomethyldihydrolipoylprotein | mitochondrion | 1.4.4.2, 1.8.1.4, 2.1.2.10 | RHTO_02808 and RHTO_01709 and RHTO_07893 and RHTO_06925 | -
glycine-cleavage complex (lipoylprotein) | S(8)-aminomethyldihydrolipoylprotein + THF => 5,10-methylenetetrahydrofolate + ammonium + dihydrolipoylprotein | mitochondrion | 1.4.4.2, 1.8.1.4, 2.1.2.10 | RHTO_02808 and RHTO_01709 and RHTO_07893 and RHTO_06925 | -
glycine-cleavage complex (lipoylprotein) | dihydrolipoylprotein + NAD => H+ + lipoylprotein + NADH | mitochondrion | 1.4.4.2, 1.8.1.4, 2.1.2.10 | RHTO_02808 and RHTO_01709 and RHTO_07893 and RHTO_06925 | -
malate dehydrogenase | (S)-malate + NAD <=> H+ + NADH + oxaloacetate | mitochondrion | 1.1.1.37 | RHTO_03745 or RHTO_04363 | -
2-methylcitrate synthase | H2O + oxaloacetate + propionyl-CoA => 2-methylcitrate + CoA + H+ | mitochondrion | 2.3.3.1 | RHTO_06406 or RHTO_06409 | -
citrate synthase | acetyl-CoA + H2O + oxaloacetate => citrate + CoA + H+ | mitochondrion | 2.3.3.1 | RHTO_06406 or RHTO_06409 | -
citrate to cis-aconitate(3-) | citrate <=> cis-aconitate + H2O | mitochondrion | 4.2.1.3 | RHTO_00539 or RHTO_08030 | -
cis-aconitate(3-) to isocitrate | cis-aconitate + H2O <=> isocitrate | mitochondrion | 4.2.1.3 | RHTO_00539 or RHTO_08030 | -
malate synthase | acetyl-CoA + glyoxylate + H2O => (S)-malate + CoA + H+ | peroxisome | 2.3.3.9 | RHTO_01459 | -
malate dehydrogenase, peroxisomal | (S)-malate + NAD <=> H+ + NADH + oxaloacetate | peroxisome | 1.1.1.37 | RHTO_03745 or RHTO_04363 | -
citrate synthase, peroxisomal | acetyl-CoA + H2O + oxaloacetate => citrate + CoA + H+ | peroxisome | 2.3.3.16 | RHTO_06406 or RHTO_06409 | -
methylisocitrate lyase | (2S,3R)-3-hydroxybutane-1,2,3-tricarboxylic acid => pyruvate + succinate | mitochondrion | 4.1.3.30 | RHTO_03507 or RHTO_05768 | -
pyruvate dehydrogenase | CoA + NAD + pyruvate => acetyl-CoA + CO2 + NADH | mitochondrion | 1.2.4.1, 1.8.1.4, 2.3.1.12 | (RHTO_07250 and RHTO_01852 and RHTO_07893 and RHTO_01754 and RHTO_03543) or RHTO_03059 | -
acetyl-CoA C-acetyltransferase | 2 acetyl-CoA => acetoacetyl-CoA + CoA | mitochondrion | 2.3.1.9 | RHTO_00476 or RHTO_02048 or RHTO_02848 or RHTO_07118 | -
tetrahydrofolate aminomethyltransferase | 5,10-methenyl-THF + H2O => 5-formyltetrahydrofolic acid + H+ | mitochondrion | 1.4.4.2, 1.8.1.4, 2.1.2.10 | RHTO_02808 and RHTO_01709 and RHTO_07893 and RHTO_06925 | -

Genes: RHTO_06406, RHTO_06409, RHTO_00476, RHTO_02048, RHTO_02848, RHTO_07118, RHTO_05191, RHTO_01370, RHTO_02929, RHTO_00539, RHTO_08030, RHTO_06042, RHTO_00673, RHTO_02808, RHTO_01709, RHTO_07893, RHTO_06925, RHTO_04131, RHTO_02312, RHTO_04225, RHTO_07860, RHTO_03507, RHTO_05768, RHTO_03745, RHTO_04363, RHTO_01459, RHTO_07250, RHTO_01852, RHTO_01754, RHTO_03543, RHTO_03059